Olfr159 (MGI:MGI:1352686)
GO-CAM causal activity model. Organism: Mus musculus.

Annotated activities:
- Or13c7d acts causally upstream of or within G protein-coupled receptor signaling pathway [PMID 10452948]
- Or13c7d acts causally upstream of or within sensory perception of smell [PMID 10452948]
- Or13c7d has olfactory receptor activity [PMID 10452948]
Other statements:
- Or13c7d (located in membrane) [PMID 14611657]
- Or13c7d (located in plasma membrane) [PMID 10452948]